Heme A biosynthesis in Bartonella quintana (strain Toulouse) (Rochalimaea quintana)

Class: Porphyrin-containing compound metabolism

Sub-pathway: heme A from heme O
Step 1 of 1: Heme A synthase, gene ctaA (BQ05370), UniProt Q6G011, EC 1.17.99.9
  Fe(II)-heme o + 2 A + H2O => Fe(II)-heme a + 2 AH2 [RHEA:63388]
  Cofactors: heme b
  Location: Cell membrane; Multi-pass membrane protein
  Evidence for the pathway: by sequence model
